Enzyme: 5,7-dihydroxy-2-methylchromone synthase
EC 2.3.1.216
Class: Transferases > Acyltransferases > Transferring groups other than aminoacyl groups
Systematic name: malonyl-CoA:malonyl-CoA malonyltransferase (5,7-dihydroxy-2-methyl-4H-chromen-4-one-forming)
Also called: pentaketide chromone synthase

## Reaction
* 5 malonyl-CoA = 5 CoA + 5,7-dihydroxy-2-methyl-4H-chromen-4-one + 5 CO2 + H2O

## Reactions in KEGG
* 5 Malonyl-CoA <=> 5 CoA + 5,7-Dihydroxy-2-methyl-4H-chromen-4-one + 5 CO2 + H2O (R10238)

## Substrates
* malonyl-CoA

## Products
* CoA; 5,7-dihydroxy-2-methyl-4H-chromen-4-one; CO2; H2O

## Comment
* A polyketide synthase from the plant Aloe arborescens (aloe).

## Orthologs
* 5,7-dihydroxy-2-methylchromone synthase (PCS, K21385)

## History
* EC 2.3.1.216 created 2013

## References
* Abe I et al. A plant type III polyketide synthase that produces pentaketide chromone. J Am Chem Soc 127:1362-3 (2005) PMID:15686354
